Pathway figure: Signaling pathways of melatonin
Paper: Regulation of Plant Growth and Development by Melatonin. Dawei Shi, et al. Life (Basel). 2024 Dec;14(12). PMC11678759, F3
Candidate Homo sapiens genes, from OCR of the figure and alias matching: ME1, CAND2, MAPK6

Caption: Signaling pathways of melatonin. Mel: melatonin; RLK: receptor like kinases; Cand2: melatonin receptor in Arabidopsis; ROS: reactive oxygen species; ROS balance: reactive oxygen species balance; PR-10: pathogenesis-related proteins; MAPK: mitogen-activated protein kinase;”?”: unknown
